Mono-ADP-ribosylation of ribosome subunits by PARP16 (Human)
GO-CAM causal activity model. Organism: Homo sapiens.

Steps, upstream to downstream:
1. protein ADP-ribosyltransferase-substrate adaptor activity, enabled by NMNAT2 [direct assay: PMID 34314702]
   input: PARP16 [PMID 34314702]
   part of: negative regulation of cytoplasmic translation [PMID 34314702]
   directly positively regulates (+) step 4 (PARP16 NAD+-protein-glutamate ADP-ribosyltransferase activity) [direct assay: PMID 34314702]; step 2 (PARP16 NAD+-protein-glutamate ADP-ribosyltransferase activity) [direct assay: PMID 34314702]
2. NAD+-protein-glutamate ADP-ribosyltransferase activity, enabled by PARP16 [direct assay: PMID 34314702]
   input: RPL24 [PMID 34314702]
   part of: negative regulation of cytoplasmic translation [PMID 34314702]
   directly negatively regulates (-) step 3 (RPL24 structural constituent of ribosome) [direct assay: PMID 34314702]
3. structural constituent of ribosome, enabled by RPL24 [direct assay: PMID 32669547, PMID 34314702]
   occurs in: cytosolic ribosome [PMID 23636399]
   part of: cytoplasmic translation [PMID 32669547, PMID 34314702]
4. NAD+-protein-glutamate ADP-ribosyltransferase activity, enabled by PARP16 [direct assay: PMID 34314702]
   input: RPS6 [PMID 34314702]
   part of: negative regulation of cytoplasmic translation [PMID 34314702]
   directly negatively regulates (-) step 5 (RPS6 structural constituent of ribosome) [direct assay: PMID 34314702]
5. structural constituent of ribosome, enabled by RPS6 [direct assay: PMID 34314702, PMID 8706699]
   occurs in: cytosolic ribosome [PMID 23636399]
   part of: cytoplasmic translation [PMID 34314702, PMID 8706699]

Gene products: NMNAT2, PARP16, RPL24, RPS6